MNXR203638: reaction in the MetaNetX namespace

Reaction: D-galactose + an alpha-D-GalNAc-(1->3)-[alpha-L-Fuc-(1->2)]-beta-D-Gal-(1->4)-beta-D-GlcNAc derivative = a beta-D-Gal-(1->3)-alpha-D-GalNAc-(1->3)-[alpha-L-Fuc-(1->2)]-beta-D-Gal-(1->4)-beta-D-GlcNAc derivative + H2O
Not balanced or not checked.

The same reaction in each source database:
- Rhea 82799: a beta-D-Gal-(1->3)-alpha-D-GalNAc-(1->3)-[alpha-L-Fuc-(1->2)]-beta-D-Gal-(1->4)-beta-D-GlcNAc derivative + H2O = an alpha-D-GalNAc-(1->3)-[alpha-L-Fuc-(1->2)]-beta-D-Gal-(1->4)-beta-D-GlcNAc derivative + D-galactose
